Glycerol degradation via glycerol kinase pathway in Trypanosoma brucei brucei

Class: Polyol metabolism

Sub-pathway: sn-glycerol 3-phosphate from glycerol
Step 1 of 1: Glycerol kinase, glycosomal, gene GK, UniProt Q9NJP9, EC 2.7.1.30
  glycerol + ATP <=> sn-glycerol 3-phosphate + ADP + H(+) [RHEA:21644] PMID:10759857, PMID:11154065
  Location: Glycosome
  Evidence for the pathway: curator inference (PMID:10759857, PMID:11154065)
